MNXR148859: R04634

Reaction: a ganglioside GA2 (d18:1(4E)) + N-acetylneuraminate = GM2 + H2O
Not balanced or not checked.
Compounds:
- a ganglioside GA2 (d18:1(4E)) (MNXM1104129; chebi:27731), C39H69N2O18*, charge 0, SMILES [*]C(=O)N[C@@H](CO[C@@H]1O[C@H](CO)[C@@H](O[C@@H]2O[C@H](CO)[C@H](O[C@@H]3O[C@H](CO)[C@H](O)[C@H](O)[C@H]3NC(C)=O)[C@H](O)[C@H]2O)[C@H](O)[C@H]1O)[C@H](O)/C=C/CCCCCCCCCCCCC
- N-acetylneuraminate (MNXM1106046; chebi:35418), C11H18NO9, charge -1, SMILES CC(=O)N[C@H]1[C@H]([C@H](O)[C@H](O)CO)OC(O)(C(=O)[O-])C[C@@H]1O
- GM2 (MNXM727115; seedM:cpd02996), C50H85N3O26*, charge -1, SMILES [*]C(=O)N[C@@H](CO[C@@H]1O[C@H](CO)[C@@H](O[C@@H]2O[C@H](CO)[C@H](O[C@@H]3O[C@H](CO)[C@H](O)[C@H](O)[C@H]3NC(C)=O)[C@H](O[C@]3(C(=O)[O-])C[C@H](O)[C@@H](NC(C)=O)[C@H]([C@H](O)[C@H](O)CO)O3)[C@H]2O)[C@H](O)[C@H]1O)[C@H](O)/C=C/CCCCCCCCCCCCC
- H2O (WATER; mnx:WATER), H2O, charge 0, SMILES [H]O[H]
EC numbers: 3.2.1.18 (exo-alpha-sialidase)

The same reaction in each source database:
- ModelSEED rxn06752 (R04634): H2O + GM2 = Neu5Ac + GA2
